troxacitabine
Homo sapiens, Comparative Toxicogenomics Database, MeSH C074908

Interactions in context:
- APEX1 protein mutant form results in increased susceptibility to troxacitabine (PMID 19470598)
